Relations of Homo sapiens OR2C1 in Comparative Toxicogenomics Database, through Pathway Commons

OR2C1 is affected by (+)-catechin [PMID 24763279]; 2-palmitoylglycerol [PMID 37199045]; benzo[a]pyrene [PMID 27901495]; bisphenol A [PMID 31601247]; crocidolite asbestos [PMID 17331233]; fulvestrant [PMID 31601247]; hydroquinone [PMID 31256213]; valproic acid [PMID 29154799].